Pathway figure: TRPV2 regulation is involved in cellular responses relevant to cancer
Paper: TRPV2: A Cancer Biomarker and Potential Therapeutic Target. Kodappully S. Siveen, et al. Dis Markers. 2020;2020:8892312. PMC7746447, Figure 2
Automatic matches of the figure's words to Homo sapiens gene names (unchecked): INS, IGF1, TRPV2

Caption: TRPV2 regulation is involved in cellular responses relevant to cancer. In unstimulated cells, the majority of TRPV2 resides in the endoplasmic reticulum and (early) endosomal compartments, while a minor fraction of the channel is present at the cell surface. Upon stimulation of the cells with a phosphatidylinositol 3-kinase- (PI3K-) activating ligand, the vesicular transport of TRPV2 is increased between intracellular compartments and plasma membrane. Subsequently, the increase in TRPV2-mediated Ca2+ entry leads to activation of signaling pathways involved in cellular processes (e.g., survival, apoptosis, proliferation, differentiation, and migration/metastasis). When stimulation is terminated, TRPV2 is recycled back to the intracellular compartments via an endocytic pathway. PM: plasma membrane; ER: endoplasmic reticulum.
